Organism: Homo sapiens
Source: miRTarBase
Content: experimentally tested microRNA to target interactions; genes are those of the organism named

Repressed targets with strong evidence (5):
- GAS5 (growth arrest specific 5): Luciferase reporter assay, Western blotting, Immunoprecipitaion (IP), RNA-seq, qRT-PCR, Flow cytometry; PMID 31692053
- TUSC2 (tumor suppressor 2, mitochondrial calcium regulator): Luciferase reporter assay, Western blot, qRT-PCR (site GCAGGGCAUAUACCAGUCAGGAA, GCAGGGCAUAUACCAGUguccuA); PMID 18077375
- WNT6 (Wnt family member 6): Luciferase reporter assay, Western blotting, Immunohistochemistry (IHC), qRT-PCR; PMID 32829178
- NODAL (nodal growth differentiation factor): Luciferase reporter assay, Western blot (site GCACAGAGGCTGCTGTCAGGAa, GCACAGAGGCTGCTGTGTCCTa); PMID 22454525
- SUFU (SUFU negative regulator of hedgehog signaling): Luciferase reporter assay, Western blot, qRT-PCR (site GAGGUGCCUGGGUCCCUGUUACAAGUCAGGAG, GAGGUGCCUGGGUCCCUGUUACAAcaguccuG); Luciferase reporter assay, Western blot, qRT-PCR, Other, rna-seq; PMID 18077375, 31692053

Weak evidence from CLASH, PMID 23622248 (52):
CYB561A3, DNAJC14, TESMIN, TCAF1, SLC16A9, IGSF3, NT5DC3, BAG6, ETNK1, BRIP1, FYCO1, MOGS, ARC, AKAP8L, TPR, PPARGC1A, ASXL2, PSMD3, GDE1, IQSEC1, ACTN4, CMTR2, SET, PTOV1, CACTIN,
ING3, ZNF646, SART3, BRAF, HSPA1B, ZNF485, AARS2, AP4B1, PRMT1, TALDO1, MYO1B, IMPDH2, CHD2, RAP2B, YEATS2, SYDE2, SDF4, C1QBP, EIF4A1, HNRNPDL, MT-CO1, UBR4, CHTF18, YWHAB, KXD1,
EIF3D, POLR2F

Weak evidence from HITS-CLIP, PMID 19536157 (12):
C19orf47, DCP2, DHODH, GPSM2, GTF2H5, MAPK8IP3, QRFPR, SCAMP2, SIGLEC8, UEVLD, ZBTB34, ZNF669

Weak evidence from HITS-CLIP, PMID 22927820 (6):
HAS2, STAC2, LIAS, F2R, ZSCAN2, ENTPD4

Weak evidence from HITS-CLIP, PMID 23313552 (10):
- NUP155 (nucleoporin 155)
- ENAH (ENAH actin regulator)
- BACE2 (beta-secretase 2)
- WDR91 (WD repeat domain 91)
- ABHD18 (abhydrolase domain containing 18)
- TNRC6B (trinucleotide repeat containing adaptor 6B)
- TRAT1 (T cell receptor associated transmembrane adaptor 1)
- GPR156 (G protein-coupled receptor 156)
- LARS1 (leucyl-tRNA synthetase 1)
- KLHL7 (kelch like family member 7)

Weak evidence from HITS-CLIP, PMID 23706177 (1):
- SAR1A (secretion associated Ras related GTPase 1A)

Weak evidence from HITS-CLIP, PMID 23824327 (251):
ZNF439 ADO ANKRD36 HRH4 NCR3LG1 ARPC2 ADAT1 BCLAF3 PIGP EIF2A UQCRB ABL2 APOBEC3A YIPF4 ALDOA SLC4A1 SRCAP ICA1L CYP2U1 IFT38 ZNF584 XIAP FAM9B TMEM154 STK25
KLHDC8A ARHGEF39 KCNMB1 HFE IRF1 CDK4 MICALL1 CYLD NOA1 TERF2 CCDC30 SMURF2 PARP2 TIMM29 C15orf40 PAG1 TMOD2 ZNF554 NWD1 RBBP4 CACNB2 ARIH2OS APOH SGK3 TRAPPC2
TIMM8A GALNT6 PAICS CYTIP ZNF519 FLVCR1 MFSD11 PCBD2 ABHD15 CCR4 TLR6 SPIRE2 RANBP2 AREL1 DHTKD1 ZNF84 IL23R USP1 DEGS1 EMP2 CACNG8 CWC25 ZNF573 GTPBP10 MELK
ZNF43 SNX2 GP2 TTPAL LRRD1 MARVELD1 AOPEP NXPE1 TRIM65 ZFP14 CYB5D1 ZNF699 PAOX TRIP11 DCUN1D2 HCAR1 EIF2B2 TMOD3 AGO3 C8orf44-SGK3 ANKRD62 MRPS10 WDR31 ATCAY FBLIM1
POLR3A ZNF37A NPHP1 PIK3C2A XPOT CMBL HILPDA LIPG RTN2 SLC28A1 ENSA ACTR2 TIMM10 ZNF431 ZNF321P STARD5 OTOG SLC35F5 PDLIM3 SLC35F6 HOOK3 HSPE1-MOB4 GINM1 MUC4 TM4SF5
TTC4 CHCHD5 ZNF786 ORAI2 TSPYL1 LGALS8 ZNF34 KIF1C MMAB SLC15A2 IVD ZBTB43 ITPRIPL2 RNF11 RPL37 IRGQ ZNF576 ERVMER34-1 IDE KIR3DX1 SGTB HAUS2 RPP14 MYADM MANEAL
WDR5B PSMC1 FGFR1OP2 C2orf72 HSPA4L MEAF6 TRIM72 GATAD1 UGT8 MYOZ3 NDUFV3 C20orf144 NPHS1 PLSCR1 SLC35E3 MOB4 ZNF517 TENT5C MCTS1 S1PR3 PIGG RTL10 ZNF724 RAD51 RRAD
TAOK1 FFAR4 SWSAP1 TIRAP CYCS KCNN1 WNT7B DBT WDR12 ZNF101 FXN CCN6 STOML1 MTRNR2L5 LRPAP1 PPP1R3B HES2 ONECUT1 HACD4 DNAJB5 TRMT10C ATM LRRC27 BORCS5 MAN2A2
ISG20L2 OSTF1 TMEM132B PIGO PRR11 ZBTB8B HM13 SLC1A5 SORD FBXL2 ZNF430 PHLDA3 PALM2AKAP2 TIMM50 RABGAP1L PIP4P2 ITGAL DLEU1 SH3D19 NXPE2 TTC31 VMAC RUNDC1 KCNN3 HIF1AN
POLM DDX19B GAN LAIR1 NUBPL UBN2 RPL24 SEC24D RPS6 OPA3 AAK1 HYCC2 ZNF708 FGF19 LACTB CD96 YPEL1 ZCCHC8 NUP62 CENPBD1P DNAAF10 SHE GBP4 CHST6 ZNF207
PDE6A

Weak evidence from HITS-CLIP, PMID 27418678 (5):
SPTLC2 ACTC1 CYP4V2 MTHFD1 FAM241A

Weak evidence from PAR-CLIP, PMID 20371350 (4):
FEN1, PYGB, RPL18A, SP1

Weak evidence from PAR-CLIP, PMID 21572407 (8):
- ABRACL (ABRA C-terminal like)
- ENPP4 (ectonucleotide pyrophosphatase/phosphodiesterase 4)
- GABPA (GA binding protein transcription factor subunit alpha)
- GATA6 (GATA binding protein 6)
- KLF13 (KLF transcription factor 13)
- RNF41 (ring finger protein 41)
- SSPN (sarcospan)
- TNRC6C (trinucleotide repeat containing adaptor 6C)

Weak evidence from PAR-CLIP, PMID 22012620 (9):
LEFTY1, NLN, B3GALT5, ZMAT3, CMTM6, TXNL1, CCND2, C10orf105, MRM3

Weak evidence from PAR-CLIP, PMID 22100165 (3):
- ASTN1 (astrotactin 1)
- FPR2 (formyl peptide receptor 2)
- P2RX7 (purinergic receptor P2X 7)

Weak evidence from PAR-CLIP, PMID 22291592 (2):
UBA5, TRIM25

Weak evidence from PAR-CLIP, PMID 23446348 (4):
CSTF1, SSTR2, VAMP4, ZNF264

Weak evidence from PAR-CLIP, PMID 23592263 (7):
PLD5 MTDH LCLAT1 BBC3 TMEM59 PPP1R15B SERPINH1

Weak evidence from PAR-CLIP, PMID 24398324 (2):
- NCOA3 (nuclear receptor coactivator 3)
- LRIG2 (leucine rich repeats and immunoglobulin like domains 2)

Weak evidence from PAR-CLIP, PMID 26701625 (3):
ALKBH1, POLE3, SIAH2

Weak evidence from PAR-CLIP, PMID 27292025 (3):
GPI ZNF217 SLC25A25

microRNA: hsa-miR-378a-5p
